MNXR201079: reaction in the MetaNetX namespace

Reaction: L-seryl-[protein] (MNXM1091328) + nonanoyl-CoA (MNXM1104669) = O-nonanoyl-L-seryl-[protein] (MNXM1563269) + CoA (MNXM727276)
Not balanced or not checked.

The same reaction in each source database:
- Rhea 68292: nonanoyl-CoA + L-seryl-[protein] = O-nonanoyl-L-seryl-[protein] + CoA
